2,4-D: biotransformation pathway (enviPath, EAWAG-SOIL)

It was found that 2,4-D was rapidly degraded in four viable soils incubated at 20°C. The principal metabolites detected were 2,4-DCP and 2,4-DCA with maximum concentrations of 9% and 14% of the applied amount, respectively. In one viable soil incubated at 10°C, 2,4-D was also rapidly degraded and 2,4-DCP and 2,4-DCA were found with maximum concentrations of 8% and 13% of the applied amount. In sterile soils incubated at 20°C the degradation of 2,4-D was significantly reduced.